Organism: Shewanella amazonensis SB2B
Source: RegPrecise 3
Regulator type: RNA regulatory element
Size: 8 genes in 1 operons
Method: comparative genomics reconstruction; positions are relative to the first gene's start codon

Regulated operons:
Operon hisG-hisD-hisC-hisB-hisH-hisA-hisF-hisI
  Element: CATCATCACCATCAT... at -171 (score 44.2)
  hisG (Sama_1941): ATP phosphoribosyltransferase (EC 2.4.2.17)
  hisD (Sama_1942): Histidinol dehydrogenase (EC 1.1.1.23)
  hisC (Sama_1943): Histidinol-phosphate aminotransferase (EC 2.6.1.9)
  hisB (Sama_1944): Histidinol-phosphatase (EC 3.1.3.15) / Imidazoleglycerol-phosphate dehydratase (EC 4.2.1.19)
  hisH (Sama_1945): Imidazole glycerol phosphate synthase amidotransferase subunit (EC 2.4.2.-)
  hisA (Sama_1946): Phosphoribosylformimino-5-aminoimidazole carboxamide ribotide isomerase (EC 5.3.1.16)
  hisF (Sama_1947): Imidazole glycerol phosphate synthase cyclase subunit (EC 4.1.3.-)
  hisI (Sama_1948): Phosphoribosyl-AMP cyclohydrolase (EC 3.5.4.19) / Phosphoribosyl-ATP pyrophosphatase (EC 3.6.1.31)

Regulon: His_leader regulon
Biological process: Histidine biosynthesis
Regulator family: RF00514
Regulog: His_leader - Shewanellaceae
